# Gnpat, glyceronephosphate O-acyltransferase (Mus musculus)

Lipid-related gene in the LIPID MAPS Proteome Database (LMP000794). Gene ID 14712. UniProt P98192.

Synonyms: AU019525; D1Ertd819e; DHAPAT
Alternate names: dihydroxyacetone phosphate acyltransferase; DAP-AT; DHAP-AT; glycerone-phosphate O-acyltransferase; acyl-CoA:dihydroxyacetonephosphateacyltransferase
Map Location: 8 E2 8 72.81 cM
EC Number: 2.3.1.42
Catalytic Activity: Acyl-CoA + glycerone phosphate = CoA + acylglycerone phosphate.
Pathway: Membrane lipid metabolism; glycerophospholipid metabolism.
Similarity: Belongs to the GPAT/DAPAT family. {ECO:0000305}.
Subcellular Location: Peroxisome membrane {ECO:0000250}; Peripheral membrane protein {ECO:0000250}; Matrix side {ECO:0000250}. Note=Exclusively localized to the lumenal side of the peroxisomal membrane. {ECO:0000250}.
Subunit: May be part of a heterotrimeric complex composed of DAP- AT, ADAP-S and a modified form of DAP-AT.
Tissue Specificity: Highly expressed in liver and testis. Lower levels in heart, brain, lung and kidney. Detected in spleen.
KEGG pathways: Glycerophospholipid metabolism; Peroxisome
Reactome pathways: Plasmalogen biosynthesis; Synthesis of PA
GO function: catalytic activity (IDA); glycerone-phosphate O-acyltransferase activity (IDA); palmitoyl-CoA hydrolase activity (IEA)
GO process: cerebellum morphogenesis (IMP); ether lipid biosynthetic process (IMP); glycerophospholipid metabolic process (IEA); membrane organization (IMP); myelination (IMP); paranodal junction assembly (IMP); response to drug (IEA); response to fatty acid (IEA); response to nutrient (IEA); response to starvation (IEA); synapse assembly (IMP)
GO component: mitochondrion (IEA); peroxisomal matrix (TAS); peroxisomal membrane (IEA)
Domains: Dihydroxyacetone phosphate acyltransferase; Glycerol-3-phosphate O-acyltransferase/Dihydroxyacetone phosphate acyltransferase; Phospholipid/glycerol acyltransferase